A compound

[Properties]
Formula: C20H34O5
Exact mass: 354.2406
Mol weight: 354.48

[Reactions]
Prostaglandin H2 + NADPH + H+ <=> this compound + NADP+ (R02264, EC 1.1.1.-)
this compound + NADP+ <=> Prostaglandin E2 + NADPH + H+ (R02581, EC 1.1.1.184, 1.1.1.189)
this compound + NAD+ <=> 15-Keto-prostaglandin F2alpha + NADH + H+ (R02683, EC 1.1.1.141, 1.1.1.196)
this compound + NADP+ <=> Prostaglandin D2 + NADPH + H+ (R02684, EC 1.1.1.188)
Thioredoxin + Prostaglandin H2 <=> Thioredoxin disulfide + this compound (R09506, EC 1.11.1.20)

[Pathways]
Arachidonic acid metabolism (map00590)
Metabolic pathways (map01100)
Phospholipase D signaling pathway (map04072)
Neuroactive ligand-receptor interaction (map04080)
Serotonergic synapse (map04726)
Ovarian steroidogenesis (map04913)
Oxytocin signaling pathway (map04921)
Bile secretion (map04976)

[Classification]
Compounds with biological roles > Lipids > Eicosanoids > Prostaglandins
Lipids > FA  Fatty acyls > FA03 Eicosanoids > FA0301 Prostaglandins

This compound is Prostaglandin F2alpha.
KEGG compound C00639
Also called: (5Z,13E)-(15S)-9alpha,11alpha,15-Trihydroxyprosta-5,13-dienoate; (+)-Prostaglandin F2a; 7-[3,5-Dihydroxy-2-(3-hydroxy-1-octenyl)cyclopentyl]-5-heptenoic acid; 9a,11a-PGF2; Amoglandin; Cyclosin; Dinoprost; Enzaprost; Enzaprost F; Panacelan; PGF2a; 9,11,15-Trihydroxy-(5Z,9a,11a,13E,15S)-prosta-5,13-dien-1-oic acid; Prostaglandin F2a; Prostin F 2 alpha; Protamodin; U 14583; (5Z,9alpha,11alpha,13E,15S)-9,11,15-Trihydroxyprosta-5,13-dienoate

[Comment]
Same as: D00081

[Cross-references]
CAS: 551-11-1
PubChem: 3912
ChEBI: 15553 187232
LIPIDMAPS: LMFA03010002
PDB-CCD: UGU[PDBj]
NIKKAJI: J9.246K
